Pathway figure: CO in suppressing ruminant CH4: microbial and fermentation pathways
Paper: A review on the use of coconut oil to mitigate methane emissions in ruminants: mechanisms of action and research progress. Lun Sun, et al. Front Vet Sci. 2026 Apr 30;13(NA). PMC13171516, F3

Caption: Mechanism of CO in suppressing ruminant CH4: microbial and fermentation pathways. Panel 1 illustrates its direct inhibitory effects on rumen microbiota, specifically disrupting the protozoa-methanogen symbiosis and causing direct toxicity to archaeal cell membranes. Panel 2 depicts the resulting shift in rumen fermentation pathways, where reduced hydrogen availability and a lower acetate-to-propionate ratio significantly suppress methane synthesis [Based on concepts from (20, 23, 25, 77, 78)]
